Glis2 (MGI:MGI:1932535)
Organism: Mus musculus
Type: Gene Ontology causal activity model

Annotated activities:
- Glis2 has DNA binding [PMID 11262234, PMID 17344476]
- Glis2 has DNA-binding transcription factor activity [PMID 11262234]
- Glis2 has RNA polymerase II transcription regulatory region sequence-specific DNA binding [PMID 18298960]
- Glis2 acts causally upstream of or within negative regulation of transcription by RNA polymerase II (occurs in metanephros) [PMID 17618285]
- Glis2 acts causally upstream of or within regulation of transcription by RNA polymerase II [PMID 11262234]
- Glis2 acts causally upstream of or within cell differentiation involved in kidney development (occurs in metanephros) [PMID 17618285]
- Glis2 acts causally upstream of or within regulation of transcription by RNA polymerase II (occurs in metanephros; happens during kidney development) [PMID 18227149]
- Glis2 acts causally upstream of or within hematopoietic stem cell homeostasis [PMID 26880577]
- Glis2 acts causally upstream of or within kidney development (occurs in metanephros) [PMID 18227149]
- Glis2 acts causally upstream of or within negative regulation of transcription by RNA polymerase II (input Gli1) [PMID 17618285]
- Glis2 acts causally upstream of or within positive regulation of protein localization to nucleus (input Ctnnd1) [PMID 17344476]
- Glis2 acts causally upstream of or within regulation of transcription by RNA polymerase II (occurs in metanephros) [PMID 18227149]
- Glis2 has protein binding; input Ctnnd1 [PMID 17344476]
Other statements:
- Glis2 (located in cytoplasm) [PMID 17344476]
- Glis2 (located in non-motile cilium) [PMID 17618285]
- Glis2 (located in nucleus) [PMID 17344476]
- Glis2 (located in nucleus) [PMID 18227149]
- Glis2 (part of transcription regulator complex) [PMID 11262234]